PSAP signalling
Organism: Mus musculus
Source: CellChatDB v2

Ligand -> receptor pairs (+ joins subunits):
1. Psap -> Gpr37l1 (secreted signaling; PMID 23690594)
2. Psap -> Gpr37 (secreted signaling; PMID 23690594)

Ligand-side genes: Psap (Prosaposin)
Receptor genes: Gpr37 (Prosaposin receptor GPR37); Gpr37l1 (G protein-coupled receptor 37-like 1)